Reaction catalysed:
- 2 Fe(III)-[cytochrome] + nicotinate + H2O = 2 Fe(II)-[cytochrome] + 6-hydroxynicotinate + 2 H(+)
Rhea reactions: 2 Fe(III)-[cytochrome] + nicotinate + H2O = 2 Fe(II)-[cytochrome] + 6-hydroxynicotinate + 2 H(+) (RHEA:27417)
Cofactors recorded on its proteins: [2Fe-2S] cluster (1), Mo-molybdopterin cytosine dinucleotide (1)
Pathways recorded on its proteins:
- Cofactor degradation; nicotinate degradation (2)

Swiss-Prot proteins (2 in 1 organisms):
- Pseudomonas putida (strain ATCC 47054 / DSM 6125 / CFBP 8728 / NCIMB 11950 / KT2440): nicA (Q88FX9), nicB (Q88FX8)

This is EC 1.17.2.1, nicotinate dehydrogenase (cytochrome).
Other names: nicotinate hydroxylase; nicotinic acid hydroxylase
Class: Oxidoreductases (EC 1.-.-.-) > Acting on CH or CH2 groups (EC 1.17.-.-) > With a cytochrome as acceptor (EC 1.17.2.-)
Comments:
- This two-component enzyme from Pseudomonas belongs to the family of xanthine dehydrogenases, but differs from most other members of this family.
- While most members contain an FAD cofactor, the large subunit of this enzyme contains three c-type cytochromes, enabling it to interact with the electron transfer chain, probably by delivering the electrons to a cytochrome oxidase.
